# Synaptic-adhesion-molecule
Organism: Mus musculus
Source: NeuronChatDB

Ligand -> receptor pairs (+ joins subunits):
- Nrxn1 -> Nlgn1
- Nrxn2 -> Nlgn2
- Nrxn3 -> Nlgn3
- Nrxn2 -> Nlgn1
- Nrxn3 -> Nlgn1
- Nrxn1 -> Nlgn2
- Nrxn3 -> Nlgn2
- Nrxn1 -> Nlgn3
- Nrxn2 -> Nlgn3

Ligand-side genes: Nrxn1 (Neurexin-1); Nrxn2 (Neurexin-2); Nrxn3 (Neurexin-3)
Receptor genes: Nlgn1 (Neuroligin-1); Nlgn2 (Neuroligin-2); Nlgn3 (Neuroligin-3)